Positive transcription regulator EvgA (evgA, b2369, UniProt P0ACZ4)

Organism: Escherichia coli K-12 MG1655
General function: transcription, DNA-templated
Specific function: Member of the two-component regulatory system EvgS/EvgA. Regulates the expression of emrKY operon and yfdX. Seems also to control expression of at least one other multidrug efflux operon.

Gene Ontology
Function: cytoplasm; phosphorelay signal transduction system; regulation of transcription, DNA-templated; sequence-specific DNA binding; sequence-specific DNA binding transcription factor activity; transcription, DNA-templated